4-nitrobenzyl chloride
Rattus, Comparative Toxicogenomics Database, MeSH C027562

Interactions in context:
- GSTT1 protein affects the metabolism of 4-nitrobenzyl chloride (PMID 1848757)
